Regulated entity: ARHGEF6
Type: protein
Organism: Homo sapiens
Identifier: Q15052
Protein name: Rho guanine nucleotide exchange factor 6

Curated causal relations that act on it:
1. ASAP3 (Arf-GAP with SH3 domain, ANK repeat and PH domain-containing protein 3) up-regulates the activity of ARHGEF6 by binding.
  Evidence (PMID 23776207; Homo sapiens, Hep-G2 cell): ArfGAP With Coiled-Coil, Ankyrin Repeat And PH Domains 4 (ACAP4) is an ADP-ribosylation factor 6 (ARF6) GTPase-activating protein essential for EGF-elicited cell migration.  The crystal structure of the catalytic core of ACAP4 in a complex with ARF6 reveals the structural determinants underlying ACAP4 selectivity and specificity as an ARF6 GTPase-activating protein
2. GIT1 (ARF GTPase-activating protein GIT1) up-regulates the activity of ARHGEF6 by binding.
  Evidence (PMID 26507661; Homo sapiens, blood platelet): Screening for potential mediators of this effect resulted in the identification of the Rac1-specific GTPase-activating protein ARHGAP17 and the guanine nucleotide exchange factor ARHGEF6 as new PKA and PKG substrates in platelets. We mapped the PKA/PKG phosphorylation sites to serine 702 on ARHGAP17 using Phos-tag gels and to serine 684 on ARHGEF6.  we show that ARHGEF6 is constitutively linked to GIT1, a GAP of Arf family small G proteins, and that ARHGEF6 phosphorylation enables binding of the 14-3-3 adaptor protein to the ARHGEF6/GIT1 complex.
3. PRKCQ (Protein kinase C theta type) up-regulates the activity of ARHGEF6 by phosphorylation at Ser488 (LSASPRMsGFIYQGK), Ser225 (KSSERPLsPKAVKGF).
  Evidence (PMID 25694429): Recently, we have reported that the active form of Rac 1 GTPase binds to the glycogen phosphorylase muscle isoform (PYGM) and modulates its enzymatic activity leading to T cell proliferation. More specifically, αPIX, a known guanine nucleotide exchange factor for the small GTPases of the Rho family, preferentially Rac 1, mediates PYGM activation in Kit 225 T cells stimulated with IL-2. Using directed mutagenesis, phosphorylation of αPIX Rho-GEF serines 225 and 488 is required for activation of the Rac 1/PYGM pathway.
4. PKA (protein family: PRKACA, PRKACG, PRKACB) down-regulates the activity of ARHGEF6 by phosphorylation at Ser640 (RKTERKPsEEEYVIR), Ser684 (GSSTRKDsIPQVLLP).
  Evidence (PMID 26507661; Homo sapiens, blood platelet): ARHGEF6 is a Rho guanine nucleotide exchange factor for Rac1 and constitutively bound to GIT1. NO and PGI2 activate PKG and PKA, respectively and both kinases phosphorylate ARHGEF6 on Ser-684 and possibly on Ser-640. Phosphorylation of ARHGEF6 results in the assembly of a GIT1-ARHGEF6–14-3-3 complex. These changes might contribute to PGI2- and NO-mediated Rac1 inhibition.
  Evidence (PMID 26507661; Homo sapiens, blood platelet): Screening for potential mediators of this effect resulted in the identification of the Rac1-specific GTPase-activating protein ARHGAP17 and the guanine nucleotide exchange factor ARHGEF6 as new PKA and PKG substrates in platelets. We mapped the PKA/PKG phosphorylation sites to serine 702 on ARHGAP17 using Phos-tag gels and to serine 684 on ARHGEF6.  we show that ARHGEF6 is constitutively linked to GIT1, a GAP of Arf family small G proteins, and that ARHGEF6 phosphorylation enables binding of the 14-3-3 adaptor protein to the ARHGEF6/GIT1 complex.
5. PKC (protein family: PRKCG, PRKCB, PRKCA, PRKCH, PRKCI, PRKCE, PRKCQ, PRKCZ, PRKCD) down-regulates the activity of ARHGEF6 by phosphorylation at Ser684 (GSSTRKDsIPQVLLP), Ser640 (RKTERKPsEEEYVIR).
  Evidence (PMID 26507661; Homo sapiens, blood platelet): Screening for potential mediators of this effect resulted in the identification of the Rac1-specific GTPase-activating protein ARHGAP17 and the guanine nucleotide exchange factor ARHGEF6 as new PKA and PKG substrates in platelets. We mapped the PKA/PKG phosphorylation sites to serine 702 on ARHGAP17 using Phos-tag gels and to serine 684 on ARHGEF6.  we show that ARHGEF6 is constitutively linked to GIT1, a GAP of Arf family small G proteins, and that ARHGEF6 phosphorylation enables binding of the 14-3-3 adaptor protein to the ARHGEF6/GIT1 complex.
  Evidence (PMID 26507661; Homo sapiens, blood platelet): ARHGEF6 is a Rho guanine nucleotide exchange factor for Rac1 and constitutively bound to GIT1. NO and PGI2 activate PKG and PKA, respectively and both kinases phosphorylate ARHGEF6 on Ser-684 and possibly on Ser-640. Phosphorylation of ARHGEF6 results in the assembly of a GIT1-ARHGEF6–14-3-3 complex. These changes might contribute to PGI2- and NO-mediated Rac1 inhibition.
6. PRKACA (cAMP-dependent protein kinase catalytic subunit alpha) down-regulates the activity of ARHGEF6 by phosphorylation at Ser684 (GSSTRKDsIPQVLLP), Ser640 (RKTERKPsEEEYVIR).
  Evidence (PMID 26507661; Homo sapiens, blood platelet): Screening for potential mediators of this effect resulted in the identification of the Rac1-specific GTPase-activating protein ARHGAP17 and the guanine nucleotide exchange factor ARHGEF6 as new PKA and PKG substrates in platelets. We mapped the PKA/PKG phosphorylation sites to serine 702 on ARHGAP17 using Phos-tag gels and to serine 684 on ARHGEF6.  we show that ARHGEF6 is constitutively linked to GIT1, a GAP of Arf family small G proteins, and that ARHGEF6 phosphorylation enables binding of the 14-3-3 adaptor protein to the ARHGEF6/GIT1 complex.
  Evidence (PMID 26507661; Homo sapiens, blood platelet): ARHGEF6 is a Rho guanine nucleotide exchange factor for Rac1 and constitutively bound to GIT1. NO and PGI2 activate PKG and PKA, respectively and both kinases phosphorylate ARHGEF6 on Ser-684 and possibly on Ser-640. Phosphorylation of ARHGEF6 results in the assembly of a GIT1-ARHGEF6–14-3-3 complex. These changes might contribute to PGI2- and NO-mediated Rac1 inhibition.